EC 4.3.1.2: methylaspartate ammonia-lyase

Other names: beta-methylaspartase
Class: Lyases (EC 4.-.-.-) > Carbon-nitrogen lyases (EC 4.3.-.-) > Ammonia-lyases (EC 4.3.1.-)
Reaction catalysed:
- (2S,3S)-3-methyl-L-aspartate = mesaconate + NH4(+)
Rhea reactions: (2S,3S)-3-methyl-L-aspartate = mesaconate + NH4(+) (RHEA:12829)
Cofactors recorded on its proteins: Mg(2+) (5)
Pathways recorded on its proteins:
- Amino-acid degradation; L-glutamate degradation via mesaconate pathway; acetate and pyruvate from L-glutamate (5)

Swiss-Prot proteins (5 in 4 organisms):
- Carboxydothermus hydrogenoformans (strain ATCC BAA-161 / DSM 6008 / Z-2901): CHY_0484 (Q3AEU2), CHY_0582 (Q3AEJ6)
- Citrobacter amalonaticus: O66145
- Clostridium tetanomorphum: Q05514
- Haloarcula marismortui (strain ATCC 43049 / DSM 3752 / JCM 8966 / VKM B-1809) (Halobacterium marismortui): mal (Q5V465)
